WDR36: pathway-derived functional interactions
Reactome functional interaction network. Organism: Homo sapiens.

WDR36 is acted on by [activation, catalysis] EXOSC10, EXOSC5, MTREX, XRN2.
WDR36 is acted on by [activation, same complex, shared input] FCF1, HEATR1, NOL11, NOL6, RPS14, RPS2, RPS6, RPS7, RPS9, RRP36, RRP7A, UTP15, UTP18, UTP4, WDR43, WDR75.
WDR36 is acted on by [activation] BOP1, FTSJ3, NCL, NIP7, NOL12, RBM28, RPS11, RPS13, RPS15A, RPS16, RPS23, RPS24, RPS27, RPS27L, RPS28, RPS3A, RPS5, RPS8, RRP1.
WDR36 is acted on by [catalysis] C1D, EXOSC1, EXOSC2, EXOSC3, EXOSC4, EXOSC6, EXOSC7, EXOSC8, EXOSC9, MPHOSPH6.
WDR36 is functionally linked, without direction, to [same complex] BMS1, DCAF13, DDX47, DDX49, DDX52, DHX37, EMG1, FBL, IMP3, IMP4, KRR1, MPHOSPH10, NOC4L, NOP14, NOP56, NOP58, PDCD11, PWP2, RCL1, RRP9, SNU13, TBL3, UTP11, UTP14A, UTP20, UTP25, UTP3, UTP6, WDR3, WDR46.